D-alanine degradation in Yersinia pseudotuberculosis serotype O:1b (strain IP 31758)

Class: Amino-acid degradation

Sub-pathway: NH(3) and pyruvate from D-alanine
Step 1 of 1: D-amino acid dehydrogenase, gene dadA (YpsIP31758_1997), UniProt A7FI92, EC 1.4.99.-
  a D-alpha-amino acid + A + H2O = a 2-oxocarboxylate + AH2 + NH4(+) [RHEA:18125]
  Cofactors: FAD
  Function: Oxidative deamination of D-amino acids.
